Nitric oxide reduction in Escherichia coli (strain SMS-3-5 / SECEC)

Class: Nitrogen metabolism

Member: Anaerobic nitric oxide reductase transcription regulator NorR, gene norR (EcSMS35_2831), UniProt B1LQ27
  Function: Required for the expression of anaerobic nitric oxide (NO) reductase, acts as a transcriptional activator for at least the norVW operon. Activation also requires sigma-54.
  Evidence for the pathway: by sequence model
Member: Anaerobic nitric oxide reductase flavorubredoxin, gene norV (EcSMS35_2833), UniProt B1LQ28
  Cofactors: Fe cation, FMN
  Location: Cytoplasm
  Function: Anaerobic nitric oxide reductase; uses NADH to detoxify nitric oxide (NO), protecting several 4Fe-4S NO-sensitive enzymes. Has at least 2 reductase partners, only one of which (NorW, flavorubredoxin reductase) has been identified. NO probably binds to the di-iron center; electrons enter from the NorW at rubredoxin and are transferred sequentially to the FMN center and the di-iron center. Also able to function as an aerobic oxygen reductase.
  Evidence for the pathway: by sequence model
Member: Nitric oxide reductase FlRd-NAD(+) reductase, gene norW (EcSMS35_2834), UniProt B1LQ29, EC 1.18.1.-
  2 reduced [nitric oxide reductase rubredoxin domain] + NAD(+) + H(+) = 2 oxidized [nitric oxide reductase rubredoxin domain] + NADH [RHEA:42960]
  Cofactors: FAD
  Location: Cytoplasm
  Evidence for the pathway: by sequence model
